Possible Homo sapiens genes, matched automatically to the figure's text: TNF, SIRT1, SOD1, SOD2

Caption: Relationship between oxidative stress and weakness of muscle. ROS generated from localized inflammation activate immune cells, initiating a harmful cycle characterized by the release of pro-inflammatory mediators, such as TNFα, IL-6, and CRP. Despite the presence of an impaired antioxidant system, including decreased levels of GSH and SOD, oxidative damage remains unchecked. Furthermore, inflammation disrupts mitochondrial function in muscle through the NO signaling pathway, triggering cell death via OMM permeabilization. Oxidative stress accelerates cellular senescence by activating FOXO and diminishing SIRT-1, leading to heightened MMP-9 and NF-κB activity. This escalated oxidative stress precipitates myocyte dysfunction and apoptosis, resulting in contractile dysfunction, fibrosis, hypertrophy, and impaired muscle remodeling. Additionally, there is a transition towards a type-IIx-oriented muscle phenotype with compromised oxygen distribution and utilization, ultimately impairing functionality. Abbreviations in alphabetical order: CRP—C reactive protein; FOXO—forkhead family of transcription factors; GSH—glutathione peroxidase; IL-6—Interleukin 6; MMP-9—matrix metallopeptidase 9; NF-κB—nuclear factor kappa-light-chain-enhancer of activated B cells; NO—nitrogen monoxide; OMM—outer mitochondrial membrane; RNS—reactive nitrogen species; ROS—reactive oxygen species; SIRT-1—sirtuin-1; SOD—superoxide dismutase; TNFα—tumor receptor necrosis factor alpha
Paper: The “Sunshine Vitamin” and Its Antioxidant Benefits for Enhancing Muscle Function. Cristina Russo, et al. Nutrients. 2024 Jul;16(14). PMC11279438, F2
Pathway figure: Relationship between oxidative stress and weakness of muscle
